MNXR182913: UDP-alpha-D-galactose:1,2-diacyl-sn-glycerol 3-beta-D-galactosyltransferase

Reaction: UDP + H(+) + MGDG = UDP-alpha-D-galactose + 1,2-Diacyl-sn-glycerol
Mass and charge balanced.

The same reaction in each source database:
- ModelSEED rxn39355 (UDP-alpha-D-galactose:1,2-diacyl-sn-glycerol 3-beta-D-galactosyltransferase): UDP-galactose + 1,2-Diacyl-sn-glycerol = UDP + MGDG
